MNXR196057: reaction in the MetaNetX namespace

Reaction: Delphinidin-3-(p-coumaroyl)-rutinoside-5-glucoside = Petunidin-3-(p-coumaroyl)-rutinoside-5-glucoside
Not balanced or not checked.
Compounds:
- Delphinidin-3-(p-coumaroyl)-rutinoside-5-glucoside (MNXM1364317; chebi:80430), C42H47O23, charge 1, SMILES C[C@@H]1O[C@@H](OC[C@H]2O[C@@H](OC3=CC4=C(O[C@@H]5O[C@H](CO)[C@@H](O)[C@H](O)[C@H]5O)C=C(O)C=C4[O+]=C3C3=CC(O)=C(O)C(O)=C3)[C@H](O)[C@@H](O)[C@@H]2O)[C@H](O)[C@H](O)[C@H]1OC(=O)/C=C/C1=CC=C(O)C=C1
- Petunidin-3-(p-coumaroyl)-rutinoside-5-glucoside (MNXM73434; chebi:80431), C43H49O23, charge 1, SMILES COC1=C(O)C(O)=CC(C2=[O+]C3=CC(O)=CC(O[C@@H]4O[C@H](CO)[C@@H](O)[C@H](O)[C@H]4O)=C3C=C2O[C@@H]2O[C@H](CO[C@@H]3O[C@@H](C)[C@H](OC(=O)/C=C/C4=CC=C(O)C=C4)[C@@H](O)[C@H]3O)[C@@H](O)[C@H](O)[C@H]2O)=C1
EC numbers: 2.1.1.-

The same reaction in each source database:
- KEGG R07905: Delphinidin-3-(p-coumaroyl)-rutinoside-5-glucoside <=> Petunidin-3-(p-coumaroyl)-rutinoside-5-glucoside
